MNXR196893: reaction in the MetaNetX namespace

Reaction: 4-Hydroxy-2,2'-bipyrrole-5-methanol + NAD(P) = 4-Hydroxy-2,2'-bipyrrole-5-carbaldehyde + NAD(P)H
Not balanced or not checked.
EC numbers: 1.1.1

The same reaction in each source database:
- MetaCyc RXN-15785: 4-hydroxy-2,2'-bipyrrole-5-methanol + NAD(P)+ => 4-hydroxy-2,2'-bipyrrole-5-carbaldehyde + NAD(P)H + H+
